The African Swine Fever Virus B117L Viroporin (B117L Viroporin) Family (TC 1.A.135)

Transporter Classification Database family. Class 1: Channels/Pores; subclass 1.A: α-Type Channels. 1 transport systems.

1.A.135.1.1  The ASFV B117L viroporin of 155 aas with 1 TMS near the C-terminus of the protein.
  Example: B117L viroporin of African swine fever virus (ASFV)
  Substrates: ion
  Protein: AYW34055.1 - B117L - African swine fever virus - 1 TMS